Organism: Homo sapiens
Source: CORUM
Purification: biophysical
Reference: PMID 8274276

Subunits (1):
- GLRA1 (glycine receptor alpha 1): Glycine receptor subunit alpha-1; 5 copies

Complex: GLRA1 homopentamer
The human GlyR-alpha1 TMD (transmembrane domain) spontaneously forms pentameric Cl(-)-conducting channels (PMID: 23994010). Glycine receptors are ionotropic receptors formed by either the homomeric assembly of ligand-binding alpha subunits or the heteromeric combination of an alpha subunit and the auxiliary beta subunit.
Functions: chloride transmembrane transport
Drugs: Halothane increases the open probability of glycine-activated channel current in rat central neurones (PMID: 9771319). Isoflurane also enhanced glycine-activated chloride currents through homomeric alpha glycine receptors (PMID: 7690453). Volatile anesthetics such as isoflurane, halothane, and enflurane potentiate glycine-evoked currents in alpha1 GlyR (PMID: 8968539). in medullary neurones, the degree of potentiation alpha1 GlyR increased in the order of methoxyflurane - sevoflurane - halothane - soflurane - enflurane (PMID: 8762070).
